Organism: Homo sapiens

Regulation collected from pathway and interaction resources:
GSK3B (Glycogen synthase kinase-3 beta) activates [this gene product] [PhosphoSite, SIGNOR, iPTMnet; PMID 32937135]
E2F4 (Transcription factor E2F4) regulates transcription of [this gene product] [HTRIdb; PMID 17531812]
Phosphorylation at Thr33 by GSK3B [PhosphoSite, SIGNOR; PMID 32937135]

Intercellular roles and location: intracellular

Target: FBXL21P
Identifier: Q9UKT6
Protein name: Putative F-box/LRR-repeat protein 21